Organism: Caulobacter segnis ATCC 21756
Source: RegPrecise 3
Regulator type: Transcription factor
Size: 1 genes in 1 operons
Method: comparative genomics reconstruction; positions are relative to the first gene's start codon

Regulated operons:
- COG5349. Site: ATCCATACATT-(8)-AATGTATGGAT-(10)-ATTGTAGGAAG at -60 (score 16.7). Genes: COG5349 (Cseg_0842): conserved hypothetical protein in cyt c oxidase gene clusters.

Regulon: YrdX3 regulon
Regulator family: GntR/MocR
Regulator locus tag: Cseg_0841
Regulog: YrdX3 - Caulobacterales
